Reaction: 1-9-octadecenoyl-2-6,9,12-octadecatrienoyl-sn-glycerol-3-phosphate + ethanolamine = Phosphatidylethanolamine(18:1(9Z)/18:3(6Z,9Z,12Z)) + H2O
Not balanced or not checked.

The same reaction in each source database:
- BiGG: Ethanolamine + H+ + 1-9-octadecenoyl-2-6,9,12-octadecatrienoyl-sn-glycerol-3-phosphate = H2O H2O + Phosphatidylethanolamine(18:1(9Z)/18:3(6Z,9Z,12Z))

Names: Phospholipase D (18:1(9Z)/18:3(6Z,9Z,12Z)) (phosphatidylethanolamine)

Source identifiers: BiGG PLDPE_OLE_GLNA_c
MetaNetX MNXR162239
